Summary of the pharmacotherapeutic targets for the treatment of CF lung disease
Front-Runners for pharmacotherapeutic correction of the airway ion transport defect in cystic fibrosis. Mark T. Clunes, et al. Curr Opin Pharmacol. ;8(3):292-299. PMC2517236, F2

Summary of the pharmacotherapeutic targets for the treatment of CF lung disease. Of all of the drug therapies in development that are designed to restore airway hydration and promote mucociliary clearance, the osmotic agents are by far the furthest ahead in the development pipeline. Since the airway epithelium is highly water permeable, addition of osmotic agents to the apical surface (1), either using hypertonic saline or mannitol, sets up an osmotic gradient that drives fluid to the apical surface. Small but significant clinical gains in FEV1 have been reported, but more importantly the frequency of exacerbations are significantly reduced while on this therapy. Phase III clinical trials for hypertonic saline have been completed and this therapy is now available in most CF clinics. In the early 1990s, it was found that apically applied P2Y2 receptor agonists (ATP/UTP) elicited a chloride secretory response in both normal and cystic fibrosis airways. The presence of this alternative Ca2+ activated Cl− secretory pathway has been recognized as a potential pharmacotherapeutic target (2). Two leading drugs that target this pathway are the P2Y2 receptor analog Dunufosol (Inspire 37217) and (3) the Ca2+-raising agent Moli-1901 (Lantibio). Denufosol, by activating P2Y2 receptors, increases the rate of PIP2 hydrolysis, resulting in an increase in IP3 and release of Ca2+ from stores. Whilst the increase in free intracellular Ca2+ activates Cl− secretion through calcium activated chloride channels (CaCC), the drop in PIP2 levels, as a result of its hydrolysis, leads to a decrease in ENaC activity. The agent Moli-1901, a polycyclic peptide, is known to interact with phospholipids in the plasma and organellar membranes, and elevate intracellular Ca2+. This in turn leads to activation of CaCC.In addition, ENaC-mediated absorption is known to be dysregulated in CF due to the lack of CFTR-mediated inhibition of ENaC. Therefore, this channel has been targeted to reduce the abnormal absorption of Na+ in CF airways (4). The amiloride-analogs PS552/P680 (Parion Sciences, Parion/Gilead, respectively) are open channel blockers, whilst QAU145 (Novartis) inhibits the serine proteases (Channel Activating Proteins - CAP inhibitor) that activate ENaC under normal physiological conditions. The strategy of blocking absorption should result in a net secretory activity and improved airway hydration.For ΔF508 patients, the absence of CFTR protein in the membrane reduces secretion and allows absorption via ENaC to continue unregulated. Corrector drugs (5a) are designed to facilitate trafficking of ΔF508-CFTR to the apical membrane, where it is known that they have residual functional activity. If ΔF508-CFTR can be trafficked to the membrane, potentiator drugs (5b) have been designed to increase mutated CFTR function. In addition, some mutations in CF, namely G551D and R117H, represent mutated proteins that successfully traffick to the membrane but have limited functionality. The potentiator drug VX-770 (Vertex) is currently in clinical trials, and aims to improve the function of G551D mutated CFTR in the airway epithelium. In vitro studies have already confirmed increased functionality of mutated protein using this compound but the clinical gains have yet to be evaluated.
